Schematic diagram depicting that STING exerts antiviral innate immune response by activating pentose phosphate pathway
STING exerts antiviral innate immune response by activating pentose phosphate pathway. Dan-Hui Wu, et al. Cell Commun Signal. 2024;22(NA). PMC11656958, F7

Schematic diagram depicting that STING exerts antiviral innate immune response by activating pentose phosphate pathway. DNA virus infection activates the PPP in host cells, thereby initiating STING-mediated antiviral immune response. STING interacts with TKT, a key enzyme in the non-oxidative branch of the PPP, and reduces its ubiquitination via the E3 ubiquitin ligase UBE3A, stabilizing TKT and upregulating PPP

Candidate Homo sapiens genes, from OCR of the figure and alias matching: CGAS, UBE3A, TKT, TBK1, IRF3
